Reaction: alpha-D-Fucose <-> beta-D-Fucose (SABIO-RK)
MetaNetX Reaction: MNXR134009

Lactococcus lactis subsp. lactis: aldose 1-epimerase (EC 5.1.3.3). Source: Structural and kinetic studies of sugar binding to galactose mutarotase from Lactococcus lactis (PMID 12218067).
  alpha-D-Fucose => beta-D-Fucose; rate law Michaelis-Menten; recombinant; pH 7.6, 25 °C; kcat/Km(alpha-D-Fucose) 6.8e+04 M^-1 s^-1, Km(alpha-D-Fucose) 0.025 ± 0.004 M, kcat 1700 ± 120 s^-1